Relations of Homo sapiens L-Prolinylglycine in Recon X, through Pathway Commons
The pairs below are inferred automatically from reactions and complexes. Any citations are for those, not for the pair itself.

L-Prolinylglycine is produced from L-proline [PMID 15552267]; glycine [PMID 15552267].
L-Prolinylglycine is used to produce L-proline [PMID 15552267]; glycine [PMID 15552267].